Escherichia_coli_MG1655_HMOs (BioModels MODEL2405300001): Tetracycline biosynthesis
Organism: Escherichia coli
1 reaction and 4 genes.
The model assigns no subsystems; reactions are grouped by the KEGG pathway of their KEGG reaction, so a group may be only a fragment of its pathway.

reaction | equation | compartment | EC | gene rule | PMID
ACCOAC: Acetyl-CoA carboxylase | Acetyl-CoA + ATP + Bicarbonate -> ADP + H+ + Malonyl CoA + Phosphate | cytosol | 6.4.1.2 | (NP_414727.1 and NP_417722.1) or (NP_414727.1 and NP_416819.1 and NP_417722.1) or (NP_414727.1 and NP_416819.1 and NP_417721.1 and NP_417722.1) | -